Organism: Mus musculus
Source: PhosphoSitePlus regulatory sites

Modified sites with a known effect (1):
- S1084 phosphorylation: GPRPRHAsLPSSVAE | function: intracellular localization | process: apoptosis, altered | note: important for cell survival | PMID 19477150

Protein: Grin2c (glutamate receptor, ionotropic, NMDA2C (epsilon 3))
Protein type: Channel, calcium; Channel, ligand-gated; Membrane protein, integral; Membrane protein, multi-pass
UniProt: Q01098
